Compound: Icacine
KEGG compound C08690

Properties
* Formula: C22H31NO6
* Exact mass: 405.2151
* Mol weight: 405.48

Classification
* Phytochemical compounds > Alkaloids > Alkaloids derived by amination reactions > Terpenoid alkaloids

Cross-references
* CAS: 64999-57-1
* PubChem: 10883
* ChEBI: 5859
* KNApSAcK: C00001646
* J-GLOBAL: J18.263J
